Organism: Cucumis melo (Muskmelon)

Member: (+)-gamma-cadinene synthase, UniProt B2KSJ5, EC 4.2.3.13, 4.2.3.92
  (2E,6E)-farnesyl diphosphate = (+)-gamma-cadinene + diphosphate [RHEA:31827] PMID:18264780
  (2E,6E)-farnesyl diphosphate = (1S,8aR)-delta-cadinene + diphosphate [RHEA:19525] PMID:18264780
  Cofactors: Mg(2+)
  Location: Cytoplasm
  Function: Sesquiterpene synthase producing mainly delta- and gamma-cadinene with traces of several other sesquiterpenoids, including alpha-copaene. Associated with the production of sesquiterpenes responsible for the aroma of the fruit.
Member: Alpha-farnesene synthase, UniProt B2KSJ6, EC 4.2.3.46
  (2E,6E)-farnesyl diphosphate = (3E,6E)-alpha-farnesene + diphosphate [RHEA:27421] PMID:18264780
  Cofactors: Mg(2+)
  Location: Cytoplasm
  Function: Sesquiterpene synthase producing exclusively alpha-farnesene. Associated with the production of sesquiterpenes responsible for the aroma of the fruit.

Pathway: terpenoid biosynthesis (secondary metabolite biosynthesis) in Cucumis melo (Muskmelon).
